Pathway: D-glycero-D-manno-heptose 7-phosphate biosynthesis
Organism: Pseudoalteromonas atlantica (strain T6c / ATCC BAA-1087)

Class: Carbohydrate biosynthesis

Sub-pathway: D-glycero-alpha-D-manno-heptose 7-phosphate and D-glycero-beta-D-manno-heptose 7-phosphate from sedoheptulose 7-phosphate
Step 1 of 1: Phosphoheptose isomerase, gene gmhA (Patl_3695), UniProt Q15PJ1, EC 5.3.1.28
  2 D-sedoheptulose 7-phosphate = D-glycero-alpha-D-manno-heptose 7-phosphate + D-glycero-beta-D-manno-heptose 7-phosphate [RHEA:27489]
  Cofactors: Zn(2+)
  Location: Cytoplasm
  Function: Catalyzes the isomerization of sedoheptulose 7-phosphate in D-glycero-D-manno-heptose 7-phosphate.
  Evidence for the pathway: by sequence model
